Ortholog: inhibitor of growth protein 3
KEGG ortholog K11319
Symbol: ING3

[Pathways]
  ATP-dependent chromatin remodeling (map03082)

[Functional classification]
  KEGG Orthology (KO) > Brite Hierarchies > Protein families: genetic information processing > Chromosome and associated proteins
  Chromosome and associated proteins > Eukaryotic type > Histone modification proteins > HAT complexes > TIP60 complex

[Genes in model organisms]
  Homo sapiens (human): ING3
  Mus musculus (house mouse): Ing3
  Drosophila melanogaster (fruit fly): Ing3
  Caenorhabditis elegans (nematode): ing-3
  Rattus norvegicus (rat): Ing3
  Danio rerio (zebrafish): ing3

[Cross-references]
  GO: 0035064

[References]
  Doyon Y et al. Structural and functional conservation of the NuA4 histone acetyltransferase complex from yeast to humans. Mol Cell Biol 24:1884-96 (2004) doi:10.1128/MCB.24.5.1884-1896.2004
